HNRNPM: innate immunity interactions
Curated in InnateDB. Organism: Homo sapiens.

EED interacts with HNRNPM (physical association). anti bait coimmunoprecipitation, epithelial cell, prostate gland, PMID 24457600; affinity chromatography technology, PMID 24457600
HNRNPM physically interacts with CTNNB1 (physical interaction). coimmunoprecipitation, epithelial cell, colorectal adenocarcinoma cell line, PMID 16230076